Organism: Pseudomonas entomophila L48
Source: RegPrecise 3
Regulator type: RNA regulatory element
Size: 2 genes in 1 operons
Method: comparative genomics reconstruction; positions are relative to the first gene's start codon

Regulated operons:
- ahcY-metF. Element: CGAGGGGCGCTGCAG... at -112 (score 32.6). Genes: ahcY (PSEEN5037): Adenosylhomocysteinase (EC 3.3.1.1); metF (PSEEN5038): 5,10-methylenetetrahydrofolate reductase (EC 1.5.1.20).

Regulon: SAH_riboswitch regulon
Biological process: Methionine metabolism
Effector: S-adenosylhomocysteine
Regulator family: RF01057
Regulog: SAH_riboswitch - Pseudomonadaceae
